Organism: Homo sapiens
Source: scConnect, type

Members (249):
- AATK, ACVR1, ACVR1B, ACVR1C, ACVR2A, ACVR2B, ACVRL1, ALK, AMHR2, AXL, BMPR1A, BMPR1B, BMPR2, CD27, CD40, CIITA, CNTFR, CRLF2, CSF1R, CSF2RA, CSF2RB, CSF3R, DDR1, DDR2, DHX58, EDA2R, EDAR, EGFR, EPHA1, EPHA10, EPHA2, EPHA3, EPHA4, EPHA5, EPHA6, EPHA7, EPHA8, EPHB1, EPHB2, EPHB3, EPHB4, EPHB6, EPOR, ERBB2, ERBB3, ERBB4, FAS, FGFR1, FGFR2, FGFR3
- FGFR4, FLT1, FLT3, FLT4, GFRA1, GFRA2, GFRA3, GFRA4, GFRAL, GHR, GUCY1A1, GUCY1A2, GUCY1B1, GUCY1B2, GUCY2C, GUCY2D, GUCY2F, IFIH1, IFNAR1, IFNAR2, IFNGR1, IFNGR2, IFNLR1, IGF1R, IL10RA, IL10RB, IL11RA, IL12RB1, IL12RB2, IL13RA1, IL13RA2, IL15RA, IL17RA, IL17RB, IL17RC, IL17RD, IL17RE, IL18R1, IL1R1, IL1R2, IL1RL1, IL1RL2, IL20RA, IL20RB, IL21R, IL22RA1, IL22RA2, IL23R, IL27RA, IL2RA
- IL2RB, IL2RG, IL31RA, IL3RA, IL4R, IL5RA, IL6R, IL6ST, IL7R, IL9R, INSR, INSRR, ITGA1, ITGA10, ITGA11, ITGA2, ITGA2B, ITGA3, ITGA4, ITGA5, ITGA6, ITGA7, ITGA8, ITGA9, ITGAD, ITGAE, ITGAL, ITGAM, ITGAV, ITGAX, ITGB1, ITGB2, ITGB3, ITGB4, ITGB5, ITGB6, ITGB7, ITGB8, KDR, KIT, LEPR, LIFR, LMTK2, LMTK3, LTBR, LTK, MERTK, MET, MPL, MST1R
- MUSK, NGFR, NLRC3, NLRC4, NLRC5, NLRP1, NLRP10, NLRP11, NLRP12, NLRP13, NLRP14, NLRP2, NLRP3, NLRP4, NLRP5, NLRP6, NLRP7, NLRP8, NLRP9, NLRX1, NOD1, NOD2, NPR1, NPR2, NPR3, NTRK1, NTRK2, NTRK3, OSMR, PDGFRA, PDGFRB, PRLR, PTK7, PTPRA, PTPRB, PTPRC, PTPRD, PTPRE, PTPRF, PTPRG, PTPRH, PTPRJ, PTPRK, PTPRM, PTPRN, PTPRN2, PTPRO, PTPRQ, PTPRR, PTPRS
- PTPRT, PTPRU, PTPRZ1, RELT, RET, RIGI, ROR1, ROR2, ROS1, RYK, SIGIRR, STYK1, TEK, TGFBR1, TGFBR2, TGFBR3, TIE1, TLR1, TLR10, TLR2, TLR3, TLR4, TLR5, TLR6, TLR7, TLR8, TLR9, TNFRSF10A, TNFRSF10B, TNFRSF10C, TNFRSF10D, TNFRSF11A, TNFRSF11B, TNFRSF12A, TNFRSF13B, TNFRSF13C, TNFRSF14, TNFRSF17, TNFRSF18, TNFRSF19, TNFRSF1A, TNFRSF1B, TNFRSF21, TNFRSF25, TNFRSF4, TNFRSF6B, TNFRSF8, TNFRSF9, TYRO3

Category: catalytic_receptor